RNY3P8 (Homo sapiens): relations recorded in Comparative Toxicogenomics Database

RNY3P8 is affected by 2,2',4,4'-Tetrabromodiphenyl ether [PMID 31173147].